rapI-phrI
Bacillus subtilis 168, DBTBS 4.1

Genes
Genes Synonyms Direction Genome position Function COG ID
rapI yddL + 547306..548481

 
phrI
+ 548438..548557

 

Operon evidence: Primer extension of phrI; genome analysis
Reference: McQuade RS, et al. (2001), Genbank AB001488

Promoters

Binding factor Regulation Location Absolute position Binding seq.(cis-element) Experimental evidence
SigA Promoter -56:+14 548269..548338 AAGAATGCATTTTCATATCTGGCTTCGAGAAAAATGTTTGCTGATGTTGAAAATTTTTCGATTGAAGTCG McQuade RS, et al. (2001): PE RG
SigH Promoter -40:+2 548355..548396 ACAAGGAAATTTAATGCTCTCTAATGAATATTATCGTATGAG McQuade RS, et al. (2001): PE RG DB

Terminator

Terminator sequence Absolute position Position from stop codon Free energy [kcal/mol] Downstream of
AAAAAGCTTAATCTTTTTTCGAAGGTTAAGCTTTTTCTTTTATTTA
     >>>>>>>>>>>    <<<<<<<<<<<
548585..548610
28..53
-13.1
phrI
